polyporic acid
Homo sapiens, Comparative Toxicogenomics Database, MeSH C118527

Polyporic acid results in decreased activity of protein:
- DHODH (PMID 10658902)
